A KEGG ortholog group

[Pathways]
* Neuroactive ligand signaling (map04082)
* Synaptic vesicle cycle (map04721)
* Serotonergic synapse (map04726)
* Dopaminergic synapse (map04728)
* Parkinson disease (map05012)
* Cocaine addiction (map05030)
* Amphetamine addiction (map05031)
* Alcoholism (map05034)

[Diseases]
* Infantile-onset parkinsonism-dystonia (H02676)

[Functional classification]
* KEGG Orthology (KO) > Brite Hierarchies > Protein families: signaling and cellular processes > Transporters
* Transporters > Solute carrier family (SLC) > SLC18: Vesicular amine transporter
* Transporters > Major facilitator superfamily (MFS) > Drug transporters > Drug:H+ antiporter-1 (12 spanner) (DHA1) family

Name of this ortholog: MFS transporter, DHA1 family, solute carrier family 18 (vesicular amine transporter), member A1/2
KEGG ortholog K08155
Symbol: SLC18A1_2, VMAT

[Genes in model organisms]
* Homo sapiens (human): SLC18A1, SLC18A2
* Mus musculus (house mouse): Slc18a1, Slc18a2
* Drosophila melanogaster (fruit fly): prt, Vmat
* Caenorhabditis elegans (nematode): cat-1
* Rattus norvegicus (rat): Slc18a2, Slc18a1
* Danio rerio (zebrafish): slc18a2, slc18a1

[Cross-references]
* GO: 0008504
* TC: 2.A.1.2.11 2.A.1.2.12 2.A.1.2.29

[References]
* Eiden LE et al. The vesicular amine transporter family (SLC18): amine/proton antiporters required for vesicular accumulation and regulated exocytotic secretion of monoamines and acetylcholine. Pflugers Arch 447:636-40 (2004) doi:10.1007/s00424-003-1100-5
* Gasnier B. The loading of neurotransmitters into synaptic vesicles. Biochimie 82:327-37 (2000) doi:10.1016/S0300-9084(00)00221-2
* Erickson JD et al. Distinct pharmacological properties and distribution in neurons and endocrine cells of two isoforms of the human vesicular monoamine transporter. Proc Natl Acad Sci U S A 93:5166-71 (1996) PMID:8643547
